UTP14 (SGD:S000004558)
Organism: Saccharomyces cerevisiae S288C
Type: Gene Ontology causal activity model

Annotated activities:
- UTP14 has enzyme activator activity; input ECM16 [direct assay, mutant phenotype: PMID 26729466]
- UTP14 acts in endonucleolytic cleavage in 5'-ETS of tricistronic rRNA transcript (SSU-rRNA, 5.8S rRNA, LSU-rRNA) [mutant phenotype: PMID 15489292]
- UTP14 acts in endonucleolytic cleavage to generate mature 5'-end of SSU-rRNA from (SSU-rRNA, 5.8S rRNA, LSU-rRNA) [mutant phenotype: PMID 15489292]
- UTP14 acts in endonucleolytic cleavage in ITS1 to separate SSU-rRNA from 5.8S rRNA and LSU-rRNA from tricistronic rRNA transcript (SSU-rRNA, 5.8S rRNA, LSU-rRNA) [mutant phenotype: PMID 15489292]
Other statements:
- UTP14 (located in nucleolus) [direct assay: PMID 12068309]
- UTP14 (part of small-subunit processome) [direct assay: PMID 12068309]